Enzyme: D-ornithine/D-lysine decarboxylase
EC 4.1.1.116
Class: Lyases > Carbon-carbon lyases > Carboxy-lyases
Systematic name: D-ornithine/D-lysine carboxy-lyase
Also called: dokD (gene name); DOKDC

Reaction
- (1) D-ornithine = putrescine + CO2
- (2) D-lysine = cadaverine + CO2

Reactions in KEGG
- D-Ornithine <=> Putrescine + CO2 (R12304)
- D-Lysine <=> Cadaverine + CO2 (R12305)

Substrates
- D-ornithine; D-lysine

Products
- putrescine; CO2; cadaverine

Pathways
- Lysine degradation (map00310)
- D-Amino acid metabolism (map00470)
- Metabolic pathways (map01100)

Comment
- The enzyme, characterized from the bacterium Salmonella typhimurium LT2, is specific for D-ornithine and D-lysine. Requires pyridoxal 5'-phosphate.

Orthologs
- D-ornithine/D-lysine decarboxylase (dokD, K23385)

History
- EC 4.1.1.116 created 2019

References
- Phillips RS et al. STM2360 encodes a d-ornithine/d-lysine decarboxylase in Salmonella enterica serovar typhimurium. Arch Biochem Biophys 634:83-87 (2017) PMID:29024617
